FPR2: innate immunity interactions
Curated in InnateDB. Organism: Homo sapiens.

FRP2 (FPRL1) physically associates with CCL23 (physical association). competition binding, PMID 17513790